N(2)-(1-hydroxy-2-oxoethyl)-dGTP (cpd38118) in ModelSEED biochemistry

formula C12H14N5O15P3, charge -4; SMILES O=CC(O)N=c1[nH]c(=O)c2ncn([C@H]3C[C@H](O)[C@@H](COP(=O)([O-])OP(=O)([O-])OP(=O)([O-])[O-])O3)c2[nH]1; InChIKey FGMFNGUEAPXMHP-CZLDRYSHSA-J

ChEBI 141572

Consumed in:
- N(2)-(1-hydroxy-2-oxoethyl)-dGTP => dGTP + Glyoxal (rxn54246)
- H2O + N(2)-(1-hydroxy-2-oxoethyl)-dGTP => H+ + Glycolate + dGTP (rxn54254)